# Raloxifene Drug Metabolism Action Pathway (SMP0142935, PW144603)

Organism: Homo sapiens
Category: Metabolite Pathway / Drug Action

## Compounds and other labels in the diagram
Raloxifene